# D-Ribulose 5-phosphate
KEGG compound C00199

## Properties
- Formula: C5H11O8P
- Exact mass: 230.0192
- Mol weight: 230.11

## Reactions
- D-Ribose 5-phosphate <=> D-Ribulose 5-phosphate (R01056, EC 5.3.1.6)
- ATP + D-Ribulose 5-phosphate <=> ADP + D-Ribulose 1,5-bisphosphate (R01523, EC 2.7.1.19)
- D-Ribitol 5-phosphate + NAD+ <=> D-Ribulose 5-phosphate + NADH + H+ (R01524, EC 1.1.1.137)
- D-Ribitol 5-phosphate + NADP+ <=> D-Ribulose 5-phosphate + NADPH + H+ (R01525, EC 1.1.1.137, 1.1.1.405)
- ATP + D-Ribulose <=> ADP + D-Ribulose 5-phosphate (R01526, EC 2.7.1.16, 2.7.1.47)
- 6-Phospho-D-gluconate + NADP+ <=> D-Ribulose 5-phosphate + CO2 + NADPH + H+ (R01528, EC 1.1.1.351, 1.1.1.44)
- D-Ribulose 5-phosphate <=> D-Xylulose 5-phosphate (R01529, EC 5.1.3.1)
- D-Arabinose 5-phosphate <=> D-Ribulose 5-phosphate (R01530, EC 5.3.1.13)
- D-Ribulose 5-phosphate + Formaldehyde <=> D-arabino-Hex-3-ulose 6-phosphate (R05338, EC 4.1.2.43)
- D-Ribulose 5-phosphate <=> L-3,4-Dihydroxybutan-2-one 4-phosphate + Formate (R07281, EC 4.1.99.12)
- D-Glyceraldehyde 3-phosphate + D-Ribulose 5-phosphate + L-Glutamine <=> Pyridoxal phosphate + L-Glutamate + Orthophosphate + 3 H2O (R07456, EC 4.3.3.6)
- 6-Phospho-D-gluconate + NAD+ <=> D-Ribulose 5-phosphate + CO2 + NADH + H+ (R10221, EC 1.1.1.343, 1.1.1.351)
- L-Tyrosine + D-Ribulose 5-phosphate <=> (2S)-3-(4-Hydroxyphenyl)-2-isocyanopropanoate + Hydroxyacetone + Formaldehyde + Orthophosphate + H2O (R12150, EC 4.1.99.24)
- L-Tryptophan + D-Ribulose 5-phosphate <=> (2S)-3-(1H-Indol-3-yl)-2-isocyanopropanoate + Hydroxyacetone + Formaldehyde + Orthophosphate + H2O (R12151, EC 4.1.99.25)

## Pathways
- Pentose phosphate pathway (map00030)
- Pentose and glucuronate interconversions (map00040)
- O-Antigen nucleotide sugar biosynthesis (map00541)
- Methane metabolism (map00680)
- Carbon fixation in photosynthetic organisms (map00710)
- Riboflavin metabolism (map00740)
- Metabolic pathways (map01100)
- Biosynthesis of secondary metabolites (map01110)
- Microbial metabolism in diverse environments (map01120)
- Carbon metabolism (map01200)
- Biosynthesis of amino acids (map01230)
- Biosynthesis of cofactors (map01240)
- Biosynthesis of nucleotide sugars (map01250)

## Modules
- Pentose phosphate pathway (Pentose phosphate cycle) (M00004)
- Pentose phosphate pathway, oxidative phase, glucose-6P => ribulose-5P (M00006)
- Pentose phosphate pathway, non-oxidative phase, fructose-6P => ribose-5P (M00007)
- CMP-KDO biosynthesis, ribulose-5P => CMP-KDO (M00063)
- Riboflavin biosynthesis, plants and bacteria, GTP => riboflavin/FMN/FAD (M00125)
- Reductive pentose phosphate cycle (Calvin cycle) (M00165)
- Formaldehyde assimilation, ribulose monophosphate pathway (M00345)
- Pentose phosphate pathway, archaea, fructose-6P => ribose-5P (M00580)
- Riboflavin biosynthesis, fungi, GTP => riboflavin/FMN/FAD (M00911)

## Cross-references
- CAS: 551-85-9
- PubChem: 3499
- ChEBI: 17363
- PDB-CCD: 5RP[PDBj]
- J-GLOBAL: J275.266B
